Reaction: 2 O2 + 2 4-Chloroindole <-> 2 H2O + 4,4'-Dichloroindigo (SABIO-RK)

Homo sapiens: unspecific monooxygenase (EC 1.14.14.1).
  4-Chloroindole + O2 => 4,4'-Dichloroindigo + H2O; recombinant; pH 7.4, 37 °C; kcat/Km(4-Chloroindole) 366.7 ± 33.33 M^-1 s^-1, kcat 0.02 ± 0.001667 s^-1, concentration(unknown compound) 2e-07 M, concentration(4-Chloroindole) 0 to 0.0003 M, Km(4-Chloroindole) 5.5e-05 ± 5e-06 M